Regulator: 1-phosphatidyl-1D-myo-inositol 3-phosphate
Type: small molecule
Organism: Homo sapiens
Identifier: CHEBI:17283

Targets:
- 1-phosphatidyl-1D-myo-inositol 3-phosphate (small molecule) is a component of Early Endosome (complex). PMID 19924646